Signalling pathway of Eno-RPSA induced the loss of BBB integrity
Streptococcus suis serotype 2 enolase interaction with host brain microvascular endothelial cells and RPSA-induced apoptosis lead to loss of BBB integrity. Hongtao Liu, et al. Vet Res. 2021;52:30. PMC7898445, F8

The signalling pathway of Eno-RPSA induced the loss of BBB integrity. SS2 Eno interacts with host RPSA, resulting in activated p38/ERK and MAPK-eIF4E signalling and, in turn, promoting expression of HSPD1 followed by caspase -3-induced apoptosis. (Green arrows = activation. Red arrows = inhibition).

Text mining of the figure suggests these Homo sapiens genes: HSPD1, EIF4E, TLR4, RPSA
